Candidate Homo sapiens genes, from OCR of the figure and alias matching: CTRL, TLR2, RAC1, TLR6, TOLLIP, MYD88, FADD, TIRAP, NEB, LBP, CD14, TAB2, TRAF6, PDC, CTSK, CPO, TLR9, TLR3, TRAF3, IRF3, CD40, CD80, TYK2, IRF9

Caption: KEGG pathway analysis for DE mRNAs in tracheal tissues from chickens infected with IBV DMV/1639 or IBV Mass41. DE genes in the enriched KEGG pathways are shown for IBV DMV/1639 4 dpi TLR signaling (a), IBV Mass41 4 dpi TLR signaling (b), IBV DMV/1639 4 dpi cytokine-cytokine receptor interaction (c), and IBV Mass41 4 dpi cytokine-cytokine receptor interaction (d). KEGG pathway analysis figures were generated using the R package pathview. The color intensities represent the expression levels of the DE mRNAs identified in the RNA-seq analysis. Full details for mRNA KEGG enrichment analysis are found in Table S9
Paper: Host Immune Response Modulation in Avian Coronavirus Infection: Tracheal Transcriptome Profiling In Vitro and In Vivo. Kelsey O’Dowd, et al. Viruses. 2024 Apr;16(4). PMC11053446, F10
Pathway figure: KEGG pathway analysis for DE mRNAs in tracheal tissues from chickens infected with IBV DMV/1639 or IBV Mass41
